Hes7 (MGI:MGI:2135679)
GO-CAM causal activity model. Organism: Mus musculus.

Annotated activities:
- Hes7 acts causally upstream of or within Notch signaling pathway [PMID 11260262]
- Hes7 acts causally upstream of or within skeletal system development (results in development of axial skeleton) [PMID 11641270]
- Hes7 acts causally upstream of or within somitogenesis [PMID 19779553]
- Hes7 acts causally upstream of or within post-anal tail morphogenesis [PMID 11641270]
- Hes7 acts causally upstream of or within negative regulation of transcription by RNA polymerase II (input Lfng) [PMID 15902259]
- Hes7 acts causally upstream of or within rhythmic process [PMID 11641270]
- Hes7 acts causally upstream of or within negative regulation of DNA-templated transcription [PMID 12783854]
- Hes7 acts causally upstream of or within negative regulation of transcription by RNA polymerase II [PMID 15170214]